Transferred to 5.6.2.3 and 5.6.2.4
EC 3.6.4.12
Class: Hydrolases > Acting on acid anhydrides > Acting on acid anhydrides to facilitate cellular and subcellular movement

[Comment]
* Transferred entry: DNA helicase. Now EC 5.6.2.3, DNA 5'-3' helicase and EC 5.6.2.4, DNA 3'-5' helicase

[History]
* EC 3.6.4.12 created 2009, deleted 2021
